Automatic matches of the figure's words to Homo sapiens gene names (unchecked): BMPR2, ENG, GDF2

Caption: Hypothetical model of sEng action on the vasculature. (A,B) In normal endothelial cells, membrane endoglin is a component of a receptor complex that contains type I (RI; ALK1), and type II (RII; BMPR2/ActRII) TGF-β receptors, which can be activated by BMP9, leading to an equilibrium between pro- and antiangiogenic factors (A). In endoglin-silenced endothelial cells (Eng-iKOe), BMP9 cannot bind to endoglin and BMP9-dependent signaling is disturbed, leading to a dysregulated expression of angiogenic factors, decreased migration during angiogenesis and the presence of AVMs (B). (C,D) In normal endothelial cells, the circulating extracellular region of endoglin (sEng) can interact with BMP9, sequestering the ligand, interfering with the intracellular signaling of the receptor complex and changing the angiogenesis balance towards a dysregulated state (C). In Eng-iKOe, BMP9 cannot bind to membrane endoglin, but interacts with sEng, and the resulting BMP9/sEng complex interacts with the ALK1 receptor on the cell membrane, enhancing the proangiogenic ALK1 signaling and decreasing the incidence of AVMs (D). The involvement of endoglin in the TGF-β1/ALK5 signaling pathway of endothelial cells has been omitted for simplification.
Paper: Soluble endoglin regulates expression of angiogenesis-related proteins and induction of arteriovenous malformations in a mouse model of hereditary hemorrhagic telangiectasia. Eunate Gallardo-Vara, et al. Dis Model Mech. 2018 Sep 1;11(9):dmm034397. PMC6176985, F6
Pathway figure: Hypothetical model of sEng action on the vasculature
